GUK1 (Homo sapiens): relations recorded in Comparative Toxicogenomics Database
Pathway Commons computed the links between genes from records about chemicals. Many just mean that two genes share a chemical or a treatment in the cited papers.

GUK1 has its expression controlled by FGF2 [PMID 37664457]; PPARA [PMID 19710929].
GUK1 has its state changed by AQP7 [PMID 11972053, 32406909]; AQP9 [PMID 11972053, 19341753, 32406909]; AS3MT [PMID 28537708, 32406909]; CTSL [PMID 23968587, 32406909]; GSTO1 [PMID 16930657, 32406909]; PNP [PMID 12928150, 19248796, 32406909]; SLCO1B1 [PMID 16479312, 32406909].
GUK1 is affected by 5-azacytidine [PMID 20823114]; Arsenic [PMID 25304211]; acetylsalicylic acid [PMID 15928584]; acrolein [PMID 32699268]; alpha-pinene [PMID 32699268]; arsenite(3-) [PMID 23974009, 32406909]; bisphenol A [PMID 31601247]; bisphenol F [PMID 34186270]; cadmium atom [PMID 35301059]; chloropicrin [PMID 26352163, 28476498]; cisplatin [PMID 27594783]; ethanol [PMID 29432896]; folic acid [PMID 16898872]; hydralazine [PMID 17183730]; ivermectin [PMID 32959892]; lead(0) [PMID 28903495]; nickel sulfate [PMID 18651567]; ozone [PMID 32699268, 35430440]; pirinixic acid [PMID 19710929]; potassium dichromate [PMID 23718831]; sodium arsenite [PMID 34032870]; urethane [PMID 28818685]; valproic acid [PMID 17183730]; volatile organic compound [PMID 32699268].
GUK1 is in a complex with G3BP1.